L-methionine biosynthesis via de novo pathway in Shewanella baltica (strain OS223)

Class: Amino-acid biosynthesis

Sub-pathway: O-succinyl-L-homoserine from L-homoserine
Step 1 of 1: Homoserine O-succinyltransferase, gene metAS (Sbal223_2858), UniProt B8E7M2, EC 2.3.1.46
  L-homoserine + succinyl-CoA = O-succinyl-L-homoserine + CoA [RHEA:22008]
  Location: Cytoplasm
  Function: Transfers a succinyl group from succinyl-CoA to L-homoserine, forming succinyl-L-homoserine.
  Evidence for the pathway: by sequence model
